RAB9A
Organism: Homo sapiens
Identifier: P51151
Protein name: Ras-related protein Rab-9A

Regulation collected from pathway and interaction resources:
- Binding partners, no direction known: BCL3 [HINT, HPRD; PMID 11485202, 11707390]; GDI1 [BioGRID, HINT, HPRD; PMID 7744738, 26496610, 33961781, 35271311]; GDI2 [HINT, HPRD, SPIKE; PMID 10512627, 33961781, 35271311, 16189514]; NISCH [IntAct, Lit-BM-17; PMID 23386062]; RHOBTB3 [Lit-BM-17, SPIKE; PMID 19490898]

Intercellular roles and location: intracellular, plasma membrane